Causal activity model. Organism: Schizosaccharomyces pombe.

1. protein-membrane adaptor activity, enabled by ubx2
   occurs in: endoplasmic reticulum membrane
   part of: ERAD pathway
   is constitutively upstream of step 8 (cdc48 ATP-dependent protein disaggregase activity); step 7 (doa10 ubiquitin protein ligase activity)
2. ubiquitin-protein transferase activator activity, enabled by cue1 (part of Hrd1p ubiquitin ligase complex)
   occurs in: endoplasmic reticulum membrane
   part of: ERAD pathway
   directly positively regulates (+) step 3 (ubc7 ubiquitin conjugating enzyme activity)
3. ubiquitin conjugating enzyme activity, enabled by ubc7
   occurs in: endoplasmic reticulum
   part of: ERAD pathway
   provides input for step 7 (doa10 ubiquitin protein ligase activity)
4. molecular adaptor activity, enabled by npl4
   occurs in: cytosol
   part of: ERAD pathway
   provides input for step 8 (cdc48 ATP-dependent protein disaggregase activity)
5. polyubiquitin modification-dependent protein binding, enabled by ufd1
   occurs in: cytosol
   part of: ERAD pathway
   provides input for step 8 (cdc48 ATP-dependent protein disaggregase activity)
6. ubiquitin conjugating enzyme activity, enabled by ubc6
   occurs in: endoplasmic reticulum membrane
   part of: ERAD pathway
   provides input for step 7 (doa10 ubiquitin protein ligase activity)
7. ubiquitin protein ligase activity, enabled by doa10
   occurs in: endoplasmic reticulum membrane
   part of: ERAD pathway
   is constitutively upstream of step 8 (cdc48 ATP-dependent protein disaggregase activity)
8. ATP-dependent protein disaggregase activity, enabled by cdc48
   occurs in: cytosol
   part of: retrograde protein transport, ER to cytosol
   provides input for step 11 (ufd2 ubiquitin-ubiquitin ligase activity); step 10 (ngl1 peptide-N4-(N-acetyl-beta-glucosaminyl)asparagine amidase activity); step 9 (otu1 cysteine-type deubiquitinase activity)
9. cysteine-type deubiquitinase activity, enabled by otu1
   occurs in: cytosol
   part of: ERAD pathway
10. peptide-N4-(N-acetyl-beta-glucosaminyl)asparagine amidase activity, enabled by ngl1
   occurs in: cytosol
   part of: ERAD pathway
   is constitutively upstream of step 12 (dsk2 polyubiquitin modification-dependent protein binding)
11. ubiquitin-ubiquitin ligase activity, enabled by ufd2
   occurs in: cytosol
   part of: ERAD pathway
   provides input for step 12 (dsk2 polyubiquitin modification-dependent protein binding)
12. polyubiquitin modification-dependent protein binding, enabled by dsk2
   occurs in: cytosol
   part of: ERAD pathway
   is constitutively upstream of step 13 (rhp23 polyubiquitin modification-dependent protein binding)
13. polyubiquitin modification-dependent protein binding, enabled by rhp23
   occurs in: cytosol
   part of: ERAD pathway

Gene products: cdc48, cue1, doa10, dsk2, ngl1, npl4, otu1, rhp23, ubc6, ubc7, ubx2, ufd1, ufd2

Model: ERAD Cytosolic (Doa10 dependent)